peroxisome-assembly ATPase
EC 3.6.4.7
Class: Hydrolases > Acting on acid anhydrides > Acting on acid anhydrides to facilitate cellular and subcellular movement
Systematic name: ATP phosphohydrolase (peroxisome-assembling)
Also called: peroxisome assembly factor-2

Reaction:
* ATP + H2O = ADP + phosphate

Substrates:
* ATP; H2O

Products:
* ADP; phosphate

Comment:
* An extremely diversified group of enzymes that use the energy of ATP hydrolysis to import and assemble peroxisome components into the organelle. Their molecular masses range from 25 to 600 kDa.

Orthologs:
* peroxisome-assembly ATPase (AFG1, LACE1, K18798): human AFG1L; budding yeast AFG1; Arabidopsis AT4G28070, AT4G30490

History:
* EC 3.6.4.7 created 2000

References:
* Lee YJ and Wickner RB. AFG1, a new member of the SEC18-NSF, PAS1, CDC48-VCP, TBP family of ATPases. Yeast 8:787-90 (1992) PMID:1441755
* Tsukamoto T et al. Peroxisome assembly factor-2, a putative ATPase cloned by functional complementation on a peroxisome-deficient mammalian cell mutant. Nat Genet 11:395-401 (1995) PMID:7493019
* Yahraus T et al. The peroxisome biogenesis disorder group 4 gene, PXAAA1, encodes a cytoplasmic ATPase required for stability of the PTS1 receptor. EMBO J 15:2914-23 (1996) PMID:8670792
